MNXR130981: 3(or 17)alpha-hydroxysteroid dehydrogenase

Reaction: 1,7,7-trimethylbicyclo[2.2.1]heptane-2,3-diol + 2 NADP(+) = 2 H(+) + (1R)-bornane-2,3-dione + 2 NADPH
Mass and charge balanced.
Compounds:
- 1,7,7-trimethylbicyclo[2.2.1]heptane-2,3-diol (MNXM162882; sabiorkM:27257), C10H18O2, charge 0, SMILES CC1(C)C2CCC1(C)C(O)C2O
- NADP(+) (MNXM5; chebi:58349), C21H25N7O17P3, charge -3, SMILES NC(=O)C1=CC=C[N+]([C@@H]2O[C@H](COP(=O)([O-])OP(=O)([O-])OC[C@H]3O[C@@H](N4C=NC5=C4N=CN=C5N)[C@H](OP(=O)([O-])[O-])[C@@H]3O)[C@@H](O)[C@H]2O)=C1
- H(+) (MNXM1; mnx:PROTON), H, charge 1, SMILES [H+]
- (1R)-bornane-2,3-dione (MNXM733760; chebi:36778), C10H14O2, charge 0, SMILES CC1(C)[C@@H]2CC[C@@]1(C)C(=O)C2=O
- NADPH (MNXM738702; chebi:57783), C21H26N7O17P3, charge -4, SMILES NC(=O)C1=CN([C@@H]2O[C@H](COP(=O)([O-])OP(=O)([O-])OC[C@H]3O[C@@H](N4C=NC5=C4N=CN=C5N)[C@H](OP(=O)([O-])[O-])[C@@H]3O)[C@@H](O)[C@H]2O)C=CC1
EC numbers: 1.1.1.209 (3(or 17)alpha-hydroxysteroid dehydrogenase); 1.1.1.62 (17beta-estradiol 17-dehydrogenase)

The same reaction in each source database:
- SABIO-RK 11989: 2 H+ + 2 NADPH + (1R)-(-)-Camphorquinone = 2 NADP+ + 1,7,7-trimethylbicyclo[2.2.1]heptane-2,3-diol
